MNXR121076: reaction in the MetaNetX namespace

Reaction: an electron-transfer quinol (MNXM162252) [side 1] + L-methionine (R)-S-oxide residue (MNXM731287) [side 2] = L-methionine residue (MNXM1928) [side 2] + an electron-transfer quinone (MNXM2824) [side 1] + H2O (WATER) [side 2]
Mass and charge balanced. Transport between compartments.
Compounds:
- an electron-transfer quinol (MNXM162252; metacycM:ETR-Quinols), C6H2O2*4, charge 0, SMILES [*]C1=C([*])C(O)=C([*])C([*])=C1O
- L-methionine (R)-S-oxide residue (MNXM731287; chebi:45764), C5H9NO2S*2, charge 0, SMILES [*]N[C@@H](CC[S@@](C)=O)C([*])=O
- L-methionine residue (MNXM1928; chebi:16044), C5H9NOS*2, charge 0, SMILES [*]N[C@@H](CCSC)C([*])=O
- an electron-transfer quinone (MNXM2824; metacycM:ETR-Quinones), C6O2*4, charge 0, SMILES [*]C1=C([*])C(=O)C([*])=C([*])C1=O
- H2O (WATER; mnx:WATER), H2O, charge 0, SMILES [H]O[H]
EC numbers: 1.8.5.M7

The same reaction in each source database:
- MetaCyc RXN-17663: an electron-transfer quinone [inside] + H2O [outside] + a [protein]-L-methionine [outside] <= an electron-transfer quinol [inside] + a protein-L-methionine-(R)-S-oxide [outside]
